Packaging of Eight RNA Segments

Organism: Homo sapiens
Source: Reactome R-HSA-168303; GO: viral genome packaging (GO:0019072)

For a budding influenza virus to be fully infectious is it essential that it contains a full complement of the eight vRNA segments. Two different models have been proposed for packaging of the vRNPs into newly assembling virus particles; the random incorporation model and the selective incorporation model.
The random incorporation model as its name suggests proposes that there is no selection at all on which vRNPs are packaged. It is assumed that each vRNP has equal probability of being packaged, and that if enough vRNPS are packaged a particular percentage of budding virions will receive at least one copy of each genome segment. This model is supported by evidence that infectious virions may possess more than eight vRNPs assuring the presence of a full complement of eight vRNPs in a significant percentage of virus particles. Mathematical analysis of packaging suggested that twelve RNA segments would need to be packaged in order to obtain approximately 10% of virus particles that are fully infectious (Enami, 1991), a number that is compatible with experimental data (Donald, 1954). Due to the low amount of RNA per virion (estimated at 1-2% w/w), enumeration of the precise number of RNAs packaged in a virion is difficult.
The selective incorporation model, suggests that each vRNA segment contains a unique "packaging signal" allowing it to act independently, with each vRNA segment being packaged selectively. There is increasing evidence to support the theory of a packaging signal within the coding regions at both the 5' and 3' end of the genomic RNA, with signals being reported for all segments except segment 7 (Ozawa 2007, Muramoto 2006, Fujii 2005, Fujii 2003, Watanabe 2003, Liang 2005). The exact method by which individual vRNP segments are packaged is not known but it has been hypothesized to occur via specific RNA-RNA or protein-RNA interactions. This model is also supported by thin section electron microscopy images of influenza particles that show eight distinct "dots", presumably vRNPs within virus particles (Noda 2006).
PMID: 16051827, 17050598, 13174769, 16437116, 12574509, 12970442, 0, 1833874, 15731270, 16474138

Part of: Virus Assembly and Release

Steps (the source gives no order; links and order are inferred where one step's product is used by another):

1. RNP association
Segment 3 RNP + Segment 2 RNP + Segment 1 RNP + Segment 6 RNP + Segment 8 RNP + Segment 4 RNP + Segment 5 RNP + Segment 7 RNP → RNP pre-assembly complex
Compartment: cytosol
The random incorporation model as its name suggests proposes that there is no selection at all on which vRNPs are packaged. It is assumed that each vRNP has equal probability of being packaged, and that if enough vRNPS are packaged a particular percentage of budding virions will receive at least one copy of each genome segment. This model is supported by evidence that infectious virions may possess more than eight vRNPs assuring the presence of a full complement of eight vRNPs in a significant percentage of virus particles. Mathematical analysis of packaging suggested that twelve RNA segments would need to be packaged in order to obtain approximately 10% of virus particles that are fully infectious (Enami, 1991), a number that is compatible with experimental data (Donald, 1954). Due to the low amount of RNA per virion (estimated at 1-2% w/w), enumeration of the precise number of RNAs packaged in a virion is difficult.
Where:
  Segment 3 RNP = complex of PB2, 3 NP, M1, PB1, Genomic RNA Segment 3 (Unknown), NEP/NS2, PA
  Segment 2 RNP = complex of PB2, Genomic RNA Segment 2 (Unknown), 3 NP, M1, PB1, NEP/NS2, PA
  Segment 1 RNP = complex of PB2, 3 NP, M1, PB1, NEP/NS2, Genomic RNA Segment 1 (Unknown), PA
  Segment 6 RNP = complex of PB2, Genomic RNA Segment 6 (Unknown), 3 NP, M1, PB1, NEP/NS2, PA
  Segment 8 RNP = complex of PB2, Genomic RNA Segment 8 (NS), 3 NP, M1, PB1, NEP/NS2, PA
  Segment 4 RNP = complex of Genomic RNA Segment 4 (Unknown), PB2, 3 NP, M1, PB1, NEP/NS2, PA
  Segment 5 RNP = complex of PB2, 3 NP, M1, PB1, Genomic RNA Segment 5 (Unknown), NEP/NS2, PA
  Segment 7 RNP = complex of PB2, 3 NP, M1, PB1, Genomic RNA Segment 7 (Unknown), NEP/NS2, PA
  RNP pre-assembly complex = complex of Genomic RNA Segment 4 (Unknown), 8 PB2, Genomic RNA Segment 8 (NS), 24 NP, 8 M1, 8 PB1, 8 NEP/NS2, 8 PA
PMID: 13174769, 1833874
Followed by: step 2

2. Association with M1 at cell membrane
RNP pre-assembly complex [cytosol] + 500 Glycosylated, palmitylated and folded HA trimer [plasma membrane] + 37 PB2 [cytosol] + 2992 M1 [cytosol] + 100 Gycosylated NA Tetramer [plasma membrane] + 37 PB1 [cytosol] + 60 palmitylated M2 Tetramer [plasma membrane] + 976 NP [plasma membrane] + 157 NEP/NS2 [cytosol] + 37 PA [cytosol] → Intracellular assembly complex [plasma membrane]
As influenza viruses bud from the plasma membrane of infected cells, complete virions are not seen inside cells. In polarized epithelial cells, assembly and budding of influenza occurs from the apical plasma membrane (Schmitt, 2004). For efficient assembly, all virion components must accumulate at the budding site, and it is believed that the viral glycoprotein accumulation determines the site of virus assembly and budding (Nayak, 2004). M1 is thought to be the bridge between the envelope glycoproteins and the RNPs for assembly (Schmitt, 2004). M2 is also required, because if it is not present RNPs are not packaged into budding virions (McCown, 2005), however it role is not known.
Where:
  Glycosylated, palmitylated and folded HA trimer = complex of 3 HA folded, glycosylated, and palmitylated
  Gycosylated NA Tetramer = complex of 4 Glycosylated NA
  palmitylated M2 Tetramer = complex of 4 palmitylated M2
  Intracellular assembly complex = complex of 500 Glycosylated, palmitylated and folded HA trimer, 45 PB2, Genomic RNA Segment 6 (Unknown), Genomic RNA Segment 8 (NS), 45 PB1, 60 palmitylated M2 Tetramer, Genomic RNA Segment 5 (Unknown), Genomic RNA Segment 7 (Unknown), 165 NEP/NS2, Genomic RNA Segment 4 (Unknown), Genomic RNA Segment 2 (Unknown), 3000 M1, 100 Gycosylated NA Tetramer, 1000 NP, Genomic RNA Segment 3 (Unknown), Genomic RNA Segment 1 (Unknown), 45 PA
PMID: 15567494, 15298170, 15731254

Participating genes (0): 
Influenza A virus (A/Puerto Rico/8/1934(H1N1)) genes: HA, M, NA, NP, NS, PA, PB1, PB2
Influenza A virus genes: NS, Unknown